(R)-pantothenate biosynthesis in Colwellia psychrerythraea (strain 34H / ATCC BAA-681) (Vibrio psychroerythus)

Class: Cofactor biosynthesis

Sub-pathway: (R)-pantoate from 3-methyl-2-oxobutanoate
Step 1 of 2: 3-methyl-2-oxobutanoate hydroxymethyltransferase, gene panB (CPS_4312), UniProt Q47W60, EC 2.1.2.11
  (6R)-5,10-methylene-5,6,7,8-tetrahydrofolate + 3-methyl-2-oxobutanoate + H2O = 2-dehydropantoate + (6S)-5,6,7,8-tetrahydrofolate [RHEA:11824]
  Cofactors: Mg(2+)
  Location: Cytoplasm
  Function: Catalyzes the reversible reaction in which hydroxymethyl group from 5,10-methylenetetrahydrofolate is transferred onto alpha-ketoisovalerate to form ketopantoate.
  Evidence for the pathway: by sequence model

Sub-pathway: (R)-pantothenate from (R)-pantoate and beta-alanine
Step 1 of 1: Pantothenate synthetase, gene panC (CPS_4313), UniProt Q47W59, EC 6.3.2.1
  (R)-pantoate + beta-alanine + ATP = (R)-pantothenate + AMP + diphosphate + H(+) [RHEA:10912]
  Location: Cytoplasm
  Function: Catalyzes the condensation of pantoate with beta-alanine in an ATP-dependent reaction via a pantoyl-adenylate intermediate.
  Evidence for the pathway: by sequence model
